NFS1 (Homo sapiens): relations recorded in Comparative Toxicogenomics Database
Gene-to-gene relations here were derived automatically, often by joining two papers through a shared chemical. They need not mean that one gene acts on the other.

NFS1 has its expression controlled by ESR1 [PMID 20884965]; INS [PMID 28628672].
NFS1 is affected by (-)-epigallocatechin 3-gallate [PMID 22079256]; 3-isobutyl-1-methyl-7H-xanthine [PMID 28628672]; 4,4'-sulfonyldiphenol [PMID 28628672]; N(alpha)-methyl-L-tryptophan [PMID 31054353]; Resveratrol [PMID 26667767]; Selenium [PMID 19244175]; all-trans-retinoic acid [PMID 23724009]; aristolochic acid A [PMID 33212167]; benzo[a]pyrene diol epoxide I [PMID 20018196]; bisphenol A [PMID 21786754, 30903817]; copper(II) sulfate [PMID 19549813]; cyclosporin A [PMID 19770486, 20106945, 25562108]; dexamethasone [PMID 28628672]; doxorubicin [PMID 29803840]; genistein [PMID 20884965]; indometacin [PMID 28628672]; lipopolysaccharide [PMID 26667767]; menadione [PMID 20044591]; paracetamol [PMID 29067470]; perfluorohexanesulfonic acid [PMID 25812627]; perfluorononanoic acid [PMID 25812627]; perfluorooctanoic acid [PMID 25812627]; potassium chromate [PMID 22079256]; sodium arsenite [PMID 29361514, 34032870]; sunitinib [PMID 31533062].
NFS1 is affected by valproic acid [PMID 17292431, 23179753, 25979313, 27188386, 28001369].